Type: synthetic organic

Targets:
Fatty acid amide hydrolase [FAAH] (inhibitor, inhibition, selective; pIC50 6.3-7.0; human; PMID 17015445)
Fatty acid amide hydrolase-2 [FAAH2] (inhibitor, inhibition, selective; pIC50 7.5-8.3; human; PMID 17015445, 19095868)
TRPA1 [TRPA1] (activator, agonist, non-selective; pEC50 4.6; human; non-covalent; PMID 17314320)

Ligand: URB597